Pathway: L-histidine biosynthesis
Organism: Pisum sativum (Garden pea) (Lathyrus oleraceus)

Class: Amino-acid biosynthesis

Sub-pathway: L-histidine from 5-phospho-alpha-D-ribose 1-diphosphate
Step 6 of 9: Imidazoleglycerol-phosphate dehydratase, chloroplastic, gene HIS3, UniProt Q43072, EC 4.2.1.19
  D-erythro-1-(imidazol-4-yl)glycerol 3-phosphate = 3-(imidazol-4-yl)-2-oxopropyl phosphate + H2O [RHEA:11040]
  Cofactors: Mn(2+)
  Location: Plastid, chloroplast
  Evidence for the pathway: by similarity
